Pathway figure: GXM-mediated inhibition of LPS-induced signal
Paper: A Purified Capsular Polysaccharide Markedly Inhibits Inflammatory Response during Endotoxic Shock. M. Piccioni, et al. Infect Immun. 2013 Jan;81(1):90-98. PMC3536145, Fig 7
Text mining of the figure suggests these Homo sapiens genes: TLR4, MYD88, IL16

Caption: Schematic representation of GXM-mediated inhibition of LPS-induced signal. GXM binds to FcγRIIB, with consequent SHIP activation and inhibition of the PI3K-Akt pathway. This results in a downregulation of LPS-induced IκBα activation, with a consequent reduction of the hyperinflammatory response.
